# Carbaryl
KEGG compound C07491
Also called: Carbaril

## Properties
Formula: C12H11NO2
Exact mass: 201.0790
Mol weight: 201.22

## Classification
Endocrine disrupting compounds > Pesticides and herbicides > Carbamate pesticides
Pesticides > Pesticides > Insecticides > Carbamate insecticides

## Comment
Same as: D07613

## Cross-references
CAS: 63-25-2
PubChem: 9694
NIKKAJI: J2.354J
